Ortholog: uncharacterized protein
KEGG ortholog K06885

Functional classification:
* KEGG Orthology (KO) > Not Included in Pathway or Brite > Poorly characterized > Function unknown

Genes in model organisms:
* Bacillus subtilis subsp. subtilis 168: ydhJ, ywfO

Cross-references:
* COG: COG1078
